Organism: Homo sapiens

Complexes listed under this subunit:
[this subunit] x2 [PDB; PDB:1trn]
SPINK1 x2, [this subunit] x2 [PDB; PDB:7qe9, PDB:7qe8]
[this subunit], TMPRSS15 x2 [PDB; PDB:8zj4, PDB:8zi4, PDB:8ziv, PDB:8h3s, PDB:8ziy]

Subunit: PRSS1